MNXR105029: UDP-2-N-acetylglucose-2,3-diamine acyltransferase

Reaction: UDP-2-N-acetylglucose-2,3-diamine (MNXM148532) + (3R)-3-Hydroxytetradecanoyl-[acyl-carrier protein] (MNXM728567) = UDP-3-N-(3-hydroxytetradecanoyl)-2-N-acetylglucosediamine (MNXM148533) + acyl carrier protein
Not balanced or not checked.
Compounds:
- UDP-2-N-acetylglucose-2,3-diamine (MNXM148532; biggM:uacgnn)
- (3R)-3-Hydroxytetradecanoyl-[acyl-carrier protein] (MNXM728567; keggC:C04688), C14H27O2S*, charge 0, SMILES [*]SC(=O)C[C@H](O)CCCCCCCCCCC
- UDP-3-N-(3-hydroxytetradecanoyl)-2-N-acetylglucosediamine (MNXM148533; biggM:u3agn)
- acyl carrier protein (named as in the source reaction)

The same reaction in each source database:
- BiGG UAGAATN (UDP-2-N-acetylglucose-2,3-diamine acyltransferase): Acyl carrier protein + H+ + UDP-3-N-(3-hydroxytetradecanoyl)-2-N-acetylglucosediamine = (R)-3-Hydroxytetradecanoyl-[acyl-carrier protein] + UDP-2-N-acetylglucose-2,3-diamine
